VGF: innate immunity interactions
Curated in InnateDB. Organism: Homo sapiens.

RNF2 (RING1B) physically associates with VGF (physical association). anti bait coimmunoprecipitation, epithelial cell, prostate gland, PMID 24457600